Betacetylmethadol (INN)
KEGG drug D12661

## Properties
- Formula: C23H31NO2
- Exact mass: 353.2355
- Mol weight: 353.50

## Efficacy
- Analgesic (narcotic), Opioid receptor agonist

## Targets
- OPRM1

## Pathways of the targets
- Neuroactive ligand-receptor interaction (hsa04080)
- Morphine addiction (hsa05032)

## Class
- Neuropsychiatric agent
- DG01564  Opioid receptor agonist
- DG01563  mu-Opioid receptor agonist
- Analgesic
- DG01984  Opioid analgesics

## Classification
- Drug groups > Neuropsychiatric agent > DG01564  Opioid receptor agonist > DG01563  mu-Opioid receptor agonist
- Drug groups > Analgesic > DG01984  Opioid analgesics
- Target-based classification of drugs > G Protein-coupled receptors > Rhodopsin family > Opioid > OPRM1
- Narcotics and psychotropics in Japan [br08308.html] > Narcotics by Control Act Article 2 Table 1 (76 substances)

## Cross-references
- CAS: 17199-59-6
- PubChem: 497621074
